Alkane degradation in Ectopseudomonas oleovorans (Pseudomonas oleovorans)

Class: Hydrocarbon metabolism

Member: Alkane 1-monooxygenase, gene alkB, UniProt P12691, EC 1.14.15.3
  octane + 2 reduced [rubredoxin] + O2 + 2 H(+) = 2 oxidized [rubredoxin] + octan-1-ol + H2O [RHEA:19341]
  Cofactors: Fe(3+)
  Location: Cell inner membrane; Multi-pass membrane protein
  Function: Catalyzes the hydroxylation of n-alkanes and fatty acids in the presence of a NADH-rubredoxin reductase and rubredoxin.
Member: Rubredoxin-1, gene alkF, UniProt P12692
  Cofactors: Fe(3+)
  Location: Cytoplasm
  Function: Not known. Probably involved in an electron transport pathway, but not required for the hydrocarbon hydroxylating system. Seems to be non-functional.
Member: Rubredoxin-2, gene alkG, UniProt P00272
  Cofactors: Fe(3+)
  Location: Cytoplasm
  Function: Involved in the hydrocarbon hydroxylating system, which transfers electrons from NADH to rubredoxin reductase and then through rubredoxin to alkane 1 monooxygenase.
Member: Aldehyde dehydrogenase, gene alkH, UniProt P12693, EC 1.2.1.3
  an aldehyde + NAD(+) + H2O = a carboxylate + NADH + 2 H(+) [RHEA:16185]
Member: Putative methyl-accepting chemotaxis AlkN, gene alkN, UniProt Q9R9U8
  Location: Membrane; Multi-pass membrane protein
  Function: Chemotactic-signal transducers respond to changes in the concentration of attractants and repellents in the environment, transduce a signal from the outside to the inside of the cell, and facilitate sensory adaptation through the variation of the level of methylation.
  Evidence for the pathway: experimental (PMID:11390693)
Member: HTH-type transcriptional regulator AlkS, gene alkS, UniProt P17051
  Function: This protein activates the expression of alkBFGHJKL operon in the presence of alkanes.
Member: Rubredoxin-NAD(+) reductase, gene alkT, UniProt P17052, EC 1.18.1.1
  2 reduced [rubredoxin] + NAD(+) + H(+) = 2 oxidized [rubredoxin] + NADH [RHEA:18597]
  Cofactors: FAD
  Location: Cytoplasm
